Pathway figure: Wnt/Beta-catenin signaling pathway in the pathogenesis and treatment of multiple myeloma (review)
Paper: The role of Wnt/β-catenin signaling pathway in the pathogenesis and treatment of multiple myeloma (review). Yuxia Yuan, et al. Am J Transl Res. 2021;13(9):9932-9949. PMC8507016, F1
Candidate Homo sapiens genes, from OCR of the figure and alias matching: LRP5, APC, CTNNB1, BCL9, MMP7

Caption: Schematic representation of the molecular mechanism of Wnt/β-catenin pathway. When the Wnt switch is off, β-catenin is continuously phosphorylated by a complex of Axin, CK1, GSK-3 and APC, which is subsequently identified, ubiquitinated and degraded by the proteasome. When the Wnt switch is turned on, the formation of the destruction complex is disrupted. Then, stabilization and nuclear translocation of non-phosphorylated β-catenin binds to the co-receptor LRP5/6 and FZD, further activating TCF/LEF transcription. Upon cooperation with TCL/LEF complex and its co-transcriptional activators like BCL9, CBP and pygopus, β-catenin initiates the transcription of Wnt target genes including cyclinD1, c-MYC, PDK, Axin2, MTC-1, COX-2 and MMP7.
